UDP-L-arabinose <=> Pentosan + UDP
KEGG reaction R03079

## Equation
UDP-L-arabinose <=> Pentosan + UDP

## Compounds
UDP (C00015, C9H14N2O12P2)
UDP-L-arabinose (C00935, C14H22N2O16P2)
Pentosan (C06016)

## Substrate-product pairs
UDP / UDP-L-arabinose (RC00005)
